Tetrahydrofolate interconversion in Methylocella silvestris (strain DSM 15510 / CIP 108128 / LMG 27833 / NCIMB 13906 / BL2)

Class: One-carbon metabolism

Member: Formate--tetrahydrofolate ligase, gene fhs (Msil_1712), UniProt B8EKB9, EC 6.3.4.3
  (6S)-5,6,7,8-tetrahydrofolate + formate + ATP = (6R)-10-formyltetrahydrofolate + ADP + phosphate [RHEA:20221]
  Evidence for the pathway: by sequence model
